a propanoate ester + H2O = an aliphatic alcohol + propanoate + H(+)
Rhea reaction RHEA:48484

Left side:
- a propanoate ester [propanoate ester]: CHEBI:36243; formula C3H5O2R, charge 0; SMILES *OC(=O)CC
- H2O [water]: CHEBI:15377; formula H2O, charge 0; SMILES O
Right side:
- an aliphatic alcohol [aliphatic alcohol]: CHEBI:2571; formula HOR, charge 0; SMILES *O
- propanoate [propionate]: CHEBI:17272; formula C3H5O2, charge -1; SMILES CCC(=O)[O-]
- H(+) [hydron]: CHEBI:15378; formula H, charge 1; SMILES [H+]
Reaction SMILES (left to right): *OC(=O)CC.[H]O[H]>>*O.CCC(=O)[O-].[H+]
Status: approved, chemically balanced.

Enzymes curated in Swiss-Prot (1 proteins, 1 organisms):
- Mycobacterium tuberculosis (strain ATCC 25618 / H37Rv): nlhH, Carboxylesterase NlhH (P9WK87; physiological direction left-to-right; experimental; PMID:15373841)

Literature: PMID:15373841
